Potential drought response signaling pathways in sheepgrass
New Insights on Drought Stress Response by Global Investigation of Gene Expression Changes in Sheepgrass (Leymus chinensis). Pincang Zhao, et al. Front Plant Sci. 2016;7:954. PMC4928129, F6

Schematic diagram of potential drought response signaling pathways in sheepgrass. (A) ABA pathway. NCED, nine-cis-epoxycarotenoid dioxygenase; PP2C, protein phosphatase 2C; SnRK2s, sucrose non-fermenting 1-related protein kinase 2s; ABF, ABA-responsive elements-binding factor; ABRE, ABA-responsive element-binding protein. (B) CBFs pathway. ICE1, inducer of CBF expression 1; CBF, C-repeat binding factor; COR, cold responsive genes. (C) Jasmonate pathway. LOX, linoleate 13S-lipoxygenase; PLD, phospholipase D; JAZ, jasmonate-zim-domain protein 11. (D) Ethylene pathway. EIN3, ethylene-insensitive protein 3; ERF, ethylene-responsive factor-like transcription factor. (E) Brassinosteroid pathway. BRI1, Brassinosteroid insensitive 1; BSU1, BRI1-suppressor 1; BIN, protein brassinosteroid insensitive; BZR1, Brassinazole resistant 1.

Automatic matches of the figure's words to Homo sapiens gene names (unchecked): ICE1, BIN2, C1QTNF3, PLD2, PLD4, PLD5, ABI1, PLD1, SLC31A1, ETF1, PLD6, PLD3
